RHEA:39207: 3-oxohexacosanoyl-CoA + NADPH + H(+) = (3R)-hydroxyhexacosanoyl-CoA + NADP(+)

Left side:
- 3-oxohexacosanoyl-CoA [3-oxohexacosanoyl-CoA(4−)]: CHEBI:73980; formula C47H80N7O18P3S, charge -4; SMILES CCCCCCCCCCCCCCCCCCCCCCCC(=O)CC(=O)SCCNC(=O)CCNC(=O)[C@H](O)C(C)(C)COP(=O)([O-])OP(=O)([O-])OC[C@H]1O[C@@H](n2cnc3c(N)ncnc32)[C@H](O)[C@@H]1OP(=O)([O-])[O-]
- NADPH [NADPH(4−)]: CHEBI:57783; formula C21H26N7O17P3, charge -4; SMILES NC(=O)C1=CN([C@@H]2O[C@H](COP(=O)([O-])OP(=O)([O-])OC[C@H]3O[C@@H](n4cnc5c(N)ncnc54)[C@H](OP(=O)([O-])[O-])[C@@H]3O)[C@@H](O)[C@H]2O)C=CC1
- H(+) [hydron]: CHEBI:15378; formula H, charge 1; SMILES [H+]
Right side:
- (3R)-hydroxyhexacosanoyl-CoA [(R)-3-hydroxyhexacosanoyl-CoA(4−)]: CHEBI:76378; formula C47H82N7O18P3S, charge -4; SMILES CCCCCCCCCCCCCCCCCCCCCCC[C@@H](O)CC(=O)SCCNC(=O)CCNC(=O)[C@H](O)C(C)(C)COP(=O)([O-])OP(=O)([O-])OC[C@H]1O[C@@H](n2cnc3c(N)ncnc32)[C@H](O)[C@@H]1OP(=O)([O-])[O-]
- NADP(+) [NADP(3−)]: CHEBI:58349; formula C21H25N7O17P3, charge -3; SMILES NC(=O)c1ccc[n+]([C@@H]2O[C@H](COP(=O)([O-])OP(=O)([O-])OC[C@H]3O[C@@H](n4cnc5c(N)ncnc54)[C@H](OP(=O)([O-])[O-])[C@@H]3O)[C@@H](O)[C@H]2O)c1
Reaction SMILES (left to right): CCCCCCCCCCCCCCCCCCCCCCCC(=O)CC(=O)SCCNC(=O)CCNC(=O)[C@H](O)C(C)(C)COP(=O)([O-])OP(=O)([O-])OC[C@H]1O[C@@H](N2C=NC3=C2N=CN=C3N)[C@H](O)[C@@H]1OP(=O)([O-])[O-].NC(=O)C1=CN([C@@H]2O[C@H](COP(=O)([O-])OP(=O)([O-])OC[C@H]3O[C@@H](N4C=NC5=C4N=CN=C5N)[C@H](OP(=O)([O-])[O-])[C@@H]3O)[C@@H](O)[C@H]2O)C=CC1.[H+]>>CCCCCCCCCCCCCCCCCCCCCCC[C@@H](O)CC(=O)SCCNC(=O)CCNC(=O)[C@H](O)C(C)(C)COP(=O)([O-])OP(=O)([O-])OC[C@H]1O[C@@H](N2C=NC3=C2N=CN=C3N)[C@H](O)[C@@H]1OP(=O)([O-])[O-].NC(=O)C1=CC=C[N+]([C@@H]2O[C@H](COP(=O)([O-])OP(=O)([O-])OC[C@H]3O[C@@H](N4C=NC5=C4N=CN=C5N)[C@H](OP(=O)([O-])[O-])[C@@H]3O)[C@@H](O)[C@H]2O)=C1
Status: approved, chemically balanced.
Gene Ontology function: GO:0018454 acetoacetyl-CoA reductase activity
Specific form of: a very-long-chain (3R)-3-hydroxyacyl-CoA + NADP(+) = a very-long-chain 3-oxoacyl-CoA + NADPH + H(+) (RHEA:48680)

Enzymes curated in Swiss-Prot (1 proteins, 1 organisms):
- Saccharomyces cerevisiae (strain ATCC 204508 / S288c) (Baker's yeast): IFA38, Very-long-chain 3-oxoacyl-CoA reductase (P38286; physiological direction left-to-right; curator inference; PMID:17719544)

Literature: PMID:12482854
